sphingolipid 4-desaturase
Rhea reaction RHEA:46544

Enzyme classification: EC 1.14.19.17, sphingolipid 4-desaturase
Equation: an N-acylsphinganine + 2 Fe(II)-[cytochrome b5] + O2 + 2 H(+) = an N-acylsphing-4-enine + 2 Fe(III)-[cytochrome b5] + 2 H2O
Left side:
- an N-acylsphinganine [N-acylsphinganine]: CHEBI:31488; formula C19H38NO3R, charge 0; SMILES [1*]C(=O)N[C@@H](CO)[C@H](O)CCCCCCCCCCCCCCC
- O2 [dioxygen]: CHEBI:15379; formula O2, charge 0; SMILES O=O
- 2 x Fe(II)-[cytochrome b5]: GENERIC:10438; reactive part Fe(2+) (CHEBI:29033)
- 2 x H(+) [hydron]: CHEBI:15378; formula H, charge 1; SMILES [H+]
Right side:
- an N-acylsphing-4-enine [N-acylsphingosine]: CHEBI:52639; formula C19H36NO3R, charge 0; SMILES [1*]C(=O)N[C@@H](CO)[C@H](O)/C=C/CCCCCCCCCCCCC
- 2 x Fe(III)-[cytochrome b5]: GENERIC:10439; reactive part Fe(3+) (CHEBI:29034)
- 2 x H2O [water]: CHEBI:15377; formula H2O, charge 0; SMILES O
Reaction SMILES (left to right): [1*]C(=O)N[C@@H](CO)[C@H](O)CCCCCCCCCCCCCCC.[Fe+2].[Fe+2].O=O.[H+].[H+]>>[1*]C(=O)N[C@@H](CO)[C@H](O)/C=C/CCCCCCCCCCCCC.[Fe+3].[Fe+3].[H]O[H].[H]O[H]
Status: approved, chemically balanced.
Gene Ontology function: GO:0042284 sphingolipid delta-4 desaturase activity
Cross-references: MetaCyc RXN-16332; KEGG R06519

Enzymes curated in Swiss-Prot (20 proteins, 15 organisms):
- Candida albicans (strain SC5314 / ATCC MYA-2876) (Yeast): DES1, Sphingolipid delta(4)-desaturase (Q5AJX2; experimental; PMID:11937514)
- Drosophila melanogaster (Fruit fly): ifc, Sphingolipid delta(4)-desaturase DES1 (Q94515; physiological direction left-to-right; experimental; PMID:11937514)
- Homo sapiens (Human): DEGS1, Sphingolipid delta(4)-desaturase DES1 (O15121; physiological direction left-to-right; experimental; PMID:11937514, PMID:30620338); DEGS2, Sphingolipid delta(4)-desaturase/C4-monooxygenase DES2 (Q6QHC5; experimental; PMID:15063729)
- Mus musculus (Mouse): Degs1, Sphingolipid delta(4)-desaturase DES1 (O09005; physiological direction left-to-right; experimental; PMID:11937514); Degs2, Sphingolipid delta(4)-desaturase/C4-monooxygenase DES2 (Q8R2F2; physiological direction left-to-right; experimental; PMID:11937514, PMID:14731113, PMID:16571104)
- Schizosaccharomyces pombe (strain 972 / ATCC 24843) (Fission yeast): dsd1, Sphingolipid delta(4)-desaturase (O59715; experimental; PMID:12633877)
- Alexandromys fortis (Reed vole) (Microtus fortis): DEGS1, Sphingolipid delta(4)-desaturase DES1 (Q6UQ04; physiological direction left-to-right; by similarity)
- Arabidopsis thaliana (Mouse-ear cress): At4g04930, Sphingolipid delta(4)-desaturase DES1-like (Q9ZPH4; curator inference; PMID:18978071)
- Bos taurus (Bovine): DEGS2, Sphingolipid delta(4)-desaturase/C4-monooxygenase DES2 (Q0II71; by similarity); DEGS1, Sphingolipid delta(4)-desaturase DES1 (Q3ZBY7; physiological direction left-to-right; by similarity)
- Caenorhabditis elegans: ttm-5, Putative sphingolipid delta(4)-desaturase/C4-monooxygenase (G5EC63; physiological direction left-to-right; by similarity); F33D4.4, Putative sphingolipid delta(4)-desaturase (O44186; physiological direction left-to-right; by similarity)
- Gallus gallus (Chicken): DEGS1, Sphingolipid delta(4)-desaturase DES1 (Q5F3C1; physiological direction left-to-right; by similarity)
- Komagataella phaffii (strain GS115 / ATCC 20864) (Yeast) (Pichia pastoris): PAS_chr3_0939, Sphingolipid delta(4)-desaturase (C4R613; curator inference; PMID:16339149)
- Oryza sativa subsp. japonica (Rice): Os02g0639600, Sphingolipid delta(4)-desaturase DES1-like (Q6H5U3; by similarity)
- Pongo abelii (Sumatran orangutan) (Pongo pygmaeus abelii): DEGS1, Sphingolipid delta(4)-desaturase DES1 (Q5RE51; physiological direction left-to-right; by similarity)
- Rattus norvegicus (Rat): Degs2, Sphingolipid delta(4)-desaturase/C4-monooxygenase DES2 (Q564G3; by similarity); Degs1, Sphingolipid delta(4)-desaturase DES1 (Q5XIF5; physiological direction left-to-right; by similarity)
- Xenopus tropicalis (Western clawed frog) (Silurana tropicalis): degs1, Sphingolipid delta(4)-desaturase DES1 (Q68FB8; physiological direction left-to-right; by similarity)

Literature: PMID:16571104, PMID:11104018, PMID:15063729, PMID:16339149, PMID:18978071, PMID:9312549, PMID:11937514, PMID:14731113, PMID:12633877, PMID:5140816
